# Orotidine 5'-phosphate decarboxylase (pyrF, b1281, UniProt P08244); also called OMP decarboxylase, OMPDCase, OMPdecase

Organism: Escherichia coli K-12 MG1655
EC: 4.1.1.23
General function: Involved in catalytic activity
Specific function: Catalyzes the decarboxylation of orotidine 5'- monophosphate (OMP) to uridine 5'-monophosphate (UMP)

## Metabolites
Carbon dioxide; Hydrogen ion; Orotidylic acid; Uridine 5'-monophosphate

## Gene Ontology
Function: carbon-carbon lyase activity; carboxy-lyase activity; catalytic activity; lyase activity; orotidine-5'-phosphate decarboxylase activity
Process: 'de novo' pyrimidine base biosynthetic process; 'de novo' UMP biosynthetic process; cellular aromatic compound metabolic process; cellular metabolic process; cellular nitrogen compound metabolic process; metabolic process; nitrogen compound metabolic process; nucleobase metabolic process; nucleobase, nucleoside and nucleotide metabolic process; nucleobase, nucleoside, nucleotide and nucleic acid metabolic process; nucleoside phosphate metabolic process; nucleotide metabolic process; pyrimidine base biosynthetic process; pyrimidine base metabolic process; pyrimidine nucleoside monophosphate biosynthetic process; pyrimidine nucleotide biosynthetic process; pyrimidine nucleotide metabolic process; pyrimidine ribonucleoside monophosphate biosynthetic process; UMP biosynthetic process

## References
PMID 9097039, PMID 9278503, PMID 10757968, PMID 12054799, PMID 16738553, PMID 3052852, PMID 11526316, PMID 2956254